Regulon: UxaR regulon
Organism: Bacteroides eggerthii DSM 20697
Source: RegPrecise 3
Regulator type: Transcription factor
Regulation mode: repressor
Size: 3 genes in 2 operons
Method: comparative genomics reconstruction; positions are relative to the first gene's start codon
Biological process: Glucuronate utilization; Galacturonate utilization
Effector: Glucuronate; Galacturonate
Regulator family: LacI
Regulator locus tag: BACEGG_02665
Regulog: UxaR - Bacteroidaceae

Regulated operons:
Operon uxaR-uxaB
  Site: AAAATTATTCGTATCTTTGC at -85 (score 6)
  uxaR (BACEGG_02665): Predicted transcriptional regulator for galacturonate catabolism, LacI family
  uxaB (BACEGG_02666): Altronate oxidoreductase (EC 1.1.1.58)
Operon uxaC
  Site: GCAAAGATACGAATAATTTT at -166 (score 6)
  uxaC (BACEGG_02664): Uronate isomerase (EC 5.3.1.12)
